EF-hand domain containing
Organism: Homo sapiens
Source: HGNC, mainclass

Members (201):
AIF1, AIF1L, ANKEF1, CABP1, CABP2, CABP4, CABP5, CABP7, CACNA1B, CACNA1E, CALB1, CALB2, CALM1, CALM2, CALM3, CALML3, CALML4, CALML5, CALML6, CALN1, CAPN1, CAPN11, CAPN12, CAPN14, CAPN2, CAPN3, CAPN8, CAPN9, CAPNS1, CAPNS2, CAPS, CAPS2, CAPSL, CETN1, CETN2, CETN3, CGREF1, CHP1, CHP2, CIB1, CIB2, CIB3, CIB4, CLXN, CRACR2A, CRACR2B, CRNN, DGKA, DGKB, DGKG
DNAH7, DST, DUOX1, DUOX2, EFCAB10, EFCAB11, EFCAB12, EFCAB13, EFCAB14, EFCAB2, EFCAB3, EFCAB5, EFCAB6, EFCAB7, EFCAB8, EFCAB9, EFCC1, EFHB, EFHC1, EFHC2, EFHD1, EFHD2, EHD1, EHD2, EHD3, EHD4, EPS15, EPS15L1, FKBP10, FKBP14, FKBP7, FKBP9, FLG, FLG2, FSTL4, FSTL5, GCA, GNPTAB, GPD2, GUCA1A, GUCA1B, GUCA1C, HPCA, HPCAL1, HPCAL4, HRNR, ITSN1, ITSN2, KCNIP1, KCNIP2
KCNIP3, KCNIP4, LCP1, LETM1, LETM2, LPCAT1, LPCAT2, MACF1, MCC, MCFD2, MICU1, MICU2, MICU3, NCALD, NCS1, NECAB1, NECAB2, NECAB3, NIN, NINL, NKD1, NKD2, NOX5, NUCB1, NUCB2, OCM, OCM2, PDCD6, PEF1, PKD2, PLCD1, PLCD4, PLCG1, PLCH1, PLCH2, PLCZ1, PLS1, PLS3, PPEF1, PPEF2, PPP2R3A, PPP2R3B, PPP3R1, PPP3R2, PRKCSH, PVALB, RAB11FIP3, RAB11FIP4, RASEF, RASGRP1
RASGRP2, RASGRP3, RASGRP4, RCVRN, REPS1, REPS2, RHBDL3, RHOT1, RHOT2, RPTN, RYR2, RYR3, S100A1, S100A11, S100A12, S100A16, S100A2, S100A4, S100A5, S100A6, S100A7, S100A7A, S100A7L2, S100A8, S100A9, S100B, S100G, S100P, S100Z, SCGN, SELENON, SLC25A12, SLC25A13, SLC25A23, SLC25A24, SLC25A25, SPATA21, SPTA1, SPTAN1, SRI, SWAP70, TBC1D8B, TBC1D9, TBC1D9B, TCHH, TESC, TNNC1, TNNC2, USP32, VSNL1
ZZEF1